Curated chemical-gene interactions, Comparative Toxicogenomics Database
Organism: Danio rerio

Interactions in context:
- [AS3MT protein results in increased methylation of sodium arsenite] which results in increased abundance of the compound (PMID 22575231)

Effects on cell and tissue processes:
- the compound results in increased larval behavior, in Embryo, Nonmammalian (PMID 38833692)
- [sodium arsenite results in increased response to arsenic-containing substance] which results in increased abundance of the compound, in Brain (PMID 22575231)
- [sodium arsenite results in increased response to arsenic-containing substance] which results in increased abundance of the compound, in Eye (PMID 22575231)
- [sodium arsenite results in increased response to arsenic-containing substance] which results in increased abundance of the compound, in Gills (PMID 22575231)
- [sodium arsenite results in increased response to arsenic-containing substance] which results in increased abundance of the compound, in Intestines (PMID 22575231)
- [sodium arsenite results in increased response to sodium arsenite] which results in increased abundance of the compound, in Tissues (PMID 26057477)

Compound: monomethylarsonic acid (MeSH C020300)
